One lipid class (a kind of Globoside NORint), from SwissLipids.
SMILES: [C@H]([C@@H](/C=C/CCCCCCCCCCCCC)O)(NC(=O)*)CO[C@@H]1O[C@@H]([C@@H](O[C@@H]2O[C@@H]([C@H](O[C@@H]3[C@@H]([C@@H](O[C@H]4[C@@H]([C@H]([C@@H](O[C@@H]5[C@@H]([C@@H](O[C@H]6[C@@H]([C@H]([C@@H](O)[C@H](O6)CO)O)NC(C)=O)[C@H]([C@@H](CO)O5)O)O)[C@H](O4)CO)O)NC(C)=O)[C@H]([C@@H](CO)O3)O)O)[C@@H]([C@H]2O)O)CO)[C@@H]([C@H]1O)O)CO

This is Globoside NORint (d18:1(4E)).